acbp-1, Protein ACBP-1 (Caenorhabditis elegans)

Lipid-related gene in the LIPID MAPS Proteome Database (LMP007914). Gene ID 172071. UniProt O01805.

Synonyms: CELE_C44E4.6
Alternate names: Protein ACBP-1
Function: Binds medium- and long-chain acyl-CoA esters with very high affinity and may function as an intracellular carrier of acyl-CoA esters. {ECO:0000250}.
Similarity: Belongs to the ACBP family. {ECO:0000305}.
Similarity: Contains 1 ACB (acyl-CoA-binding) domain. {ECO:0000255 PROSITE-ProRule:PRU00573}.
GO function: fatty-acyl-CoA binding (IEA); lipid binding (IEA)
GO process: determination of adult lifespan (IMP); lipid storage (IMP); transport (IEA)
Domains: Acyl-CoA-binding protein, ACBP; Acyl-CoA-binding protein, ACBP, conserved site; FERM/acyl-CoA-binding protein, 3-helical bundle